PqsE (pqsE, PA1000); also called 2-aminobenzoylacetyl-CoA thioesterase

Organism: Pseudomonas aeruginosa PAO1
EC: 3.1.2.32
Location: Cytoplasmic
General function: secondary metabolite biosynthetic process, cofactor biosynthetic process

Reactions
2-aminobenzoylacetyl-CoA => 2-aminobenzoylacetate

Metabolites
2-aminobenzoylacetyl-CoA; 2-aminobenzoylacetate

Gene Ontology
Process: secondary metabolite biosynthetic process; cofactor biosynthetic process